Pentose phosphate pathway in Halalkalibacterium halodurans (strain ATCC BAA-125 / DSM 18197 / FERM 7344 / JCM 9153 / C-125) (Bacillus halodurans)

Class: Carbohydrate degradation

Member: Transketolase, gene tkt (BH2352), UniProt Q9KAD7, EC 2.2.1.1
  D-sedoheptulose 7-phosphate + D-glyceraldehyde 3-phosphate = aldehydo-D-ribose 5-phosphate + D-xylulose 5-phosphate [RHEA:10508]
  Cofactors: Mg(2+), Ca(2+), Mn(2+), Co(2+), thiamine diphosphate
  Evidence for the pathway: curator inference

Sub-pathway: D-glyceraldehyde 3-phosphate and beta-D-fructose 6-phosphate from D-ribose 5-phosphate and D-xylulose 5-phosphate (non-oxidative stage)
Step 2 of 3: Transaldolase, gene tal (BH3785), UniProt Q9K6E4, EC 2.2.1.2
  D-sedoheptulose 7-phosphate + D-glyceraldehyde 3-phosphate = D-erythrose 4-phosphate + beta-D-fructose 6-phosphate [RHEA:17053]
  Location: Cytoplasm
  Evidence for the pathway: by sequence model
